Equation: 5-hydroxyisourate + H2O = 5-hydroxy-2-oxo-4-ureido-2,5-dihydro-1H-imidazole-5-carboxylate + H(+)
Left side:
- 5-hydroxyisourate [5-hydroxyisouric acid]: CHEBI:18072; formula C5H4N4O4, charge 0; SMILES O=C1N=C2NC(=O)NC2(O)C(=O)N1
- H2O [water]: CHEBI:15377; formula H2O, charge 0; SMILES O
Right side:
- 5-hydroxy-2-oxo-4-ureido-2,5-dihydro-1H-imidazole-5-carboxylate: CHEBI:58639; formula C5H5N4O5, charge -1; SMILES NC(=O)NC1=NC(=O)NC1(O)C(=O)[O-]
- H(+) [hydron]: CHEBI:15378; formula H, charge 1; SMILES [H+]
Reaction SMILES (left to right): O=C1/N=C2/NC(=O)NC2(O)C(=O)N1.[H]O[H]>>NC(=O)NC1=NC(=O)NC1(O)C(=O)[O-].[H+]
Status: approved, chemically balanced.

Enzymes curated in Swiss-Prot (23 proteins, 21 organisms):
- Arabidopsis thaliana (Mouse-ear cress): TTL (Q9LVM5; experimental; PMID:20167108, PMID:20511299)
- Bacillus subtilis (strain 168): pucM (O32142; experimental; PMID:16098976)
- Danio rerio (Zebrafish) (Brachydanio rerio): urah (Q06S87; experimental; PMID:16952372)
- Escherichia coli (strain K12): hiuH (P76341; experimental; PMID:16098976)
- Glycine max (Soybean) (Glycine hispida): HIUH (Q8S3J3; experimental; PMID:10567345)
- Mus musculus (Mouse): Urah (Q9CRB3; experimental; PMID:16462750, PMID:17085964)
- Salmonella dublin: hiuH (Q4VYA5; experimental; PMID:16787778)
- Brucella melitensis biotype 1 (strain ATCC 23456 / CCUG 17765 / NCTC 10094 / 16M): BMEI1429 (Q8YFU1; by similarity)
- Brucella suis biovar 1 (strain 1330): BR0508 (Q8G228; by similarity)
- Caenorhabditis elegans: ZK697.8 (O44578); R09H10.3 (Q21882)
- Caulobacter vibrioides (strain ATCC 19089 / CIP 103742 / CB 15) (Caulobacter crescentus): CC_2620 (Q9A545; by similarity)
- Deinococcus radiodurans (strain ATCC 13939 / DSM 20539 / JCM 16871 / CCUG 27074 / LMG 4051 / NBRC 15346 / NCIMB 9279 / VKM B-1422 / R1): DR_1161 (Q9RV69; by similarity)
- Escherichia coli O157:H7: hiuH (Q8XB75; by similarity)
- Halalkalibacterium halodurans (strain ATCC BAA-125 / DSM 18197 / FERM 7344 / JCM 9153 / C-125) (Bacillus halodurans): BH0760 (Q9KET9; by similarity)
- Mesorhizobium japonicum (strain LMG 29417 / CECT 9101 / MAFF 303099) (Mesorhizobium loti (strain MAFF 303099)): mlr5133 (Q98CI7; by similarity)
- Pseudomonas aeruginosa (strain ATCC 15692 / DSM 22644 / CIP 104116 / JCM 14847 / LMG 12228 / 1C / PRS 101 / PAO1): PA1518 (Q9I3J5; by similarity)
- Ralstonia nicotianae (strain ATCC BAA-1114 / GMI1000) (Ralstonia solanacearum): RSc2116 (Q8XXJ7; by similarity)
- Rhizobium meliloti (strain 1021) (Ensifer meliloti) (Sinorhizobium meliloti): RB1166 (Q92UG5; by similarity); RB0789 (Q92VB9; by similarity)
- Salmonella typhi: hiuH (Q8Z7Q6; by similarity)
- Salmonella typhimurium (strain LT2 / SGSC1412 / ATCC 700720): hiuH (Q8ZQ52; by similarity)
- Schizosaccharomyces pombe (strain 972 / ATCC 24843) (Fission yeast): SPCC285.04 (O74492)

Literature: PMID:16787778, PMID:16952372

Enzyme classification: EC 3.5.2.17, hydroxyisourate hydrolase
Gene Ontology function: GO:0033971 hydroxyisourate hydrolase activity
Cross-references: MetaCyc 3.5.2.17-RXN; KEGG R06601
Rhea entry RHEA:23736.
